(Gal)2 (GalNAc)1 (GlcNAc)5 (Man)3
KEGG glycan G04373

[Properties]
  Mass: 2047.9
  Composition: (Gal)2 (GalNAc)1 (GlcNAc)5 (Man)3

[Cross-references]
  CCSD
  GlyTouCan: G79996DQ
  JCGGDB: JCGG-STR010909
